Organism: Pseudomonas aeruginosa PAO1
Location: Cytoplasmic
General function: fatty acid biosynthetic process, metabolic process
Specific function: transferase activity, transferring acyl groups other than amino-acyl groups, catalytic activity, 3-oxoacyl-[acyl-carrier-protein] synthase activity

## Reactions
a 2,3,4-saturated fatty acyl-[acp] + a malonyl-[acp] + H+ => a holo-[acyl-carrier protein] + a 3-oxoacyl-[acp] + CO2
PAMDB001633 => PAMDB000568

## Gene Ontology
Function: transferase activity, transferring acyl groups other than amino-acyl groups; catalytic activity; 3-oxoacyl-[acyl-carrier-protein] synthase activity
Process: fatty acid biosynthetic process; metabolic process

Protein: 3-oxoacyl-acyl carrier protein synthase II (fabF2, PA1373)